Regulated entity: H2BC12
Type: protein
Organism: Homo sapiens
Identifier: O60814
Protein name: Histone H2B type 1-K

Curated causal relations that act on it:
SLBP (Histone RNA hairpin-binding protein) increases the expression of H2BC12 by translation regulation.
  Evidence (PMID 19155325; Homo sapiens, U2-OS cell): Synthesis of mature histone mRNA requires only a single processing reaction: an endonucleolytic cleavage between a conserved stem-loop and a purine-rich downstream element to form the 3' end. The stem-loop binding protein (SLBP) is required for processing, and following processing, histone mRNA is transported to the cytoplasm, where SLBP participates in translation of the histone mRNA We used radiolabeled probes generated by PCR targeting the open reading frame (ORF) to detect histones H2A, H2B, H3, H4, and H1 and used 7SK snRNA as a loading control (Fig. 2A). The abundance of histone H2A, H2B, H3, and H4 mRNAs is reduced to 37% to 70% of control levels in the SLBP knockdown cells when compared to the C2 control.

MSL acetyltransferase (complex: MSL1, MSL3, KAT8, MSL2) down-regulates the activity of H2BC12 by monoubiquitination at Lys35 (KKRKRSRkESYSVYV).
  Evidence (PMID 21726816; Homo sapiens): MSL1/2 ubiquitylates histone H2B on K 34. Importantly, only mono-ubiquitylation of H2B by MSL1/2 was detected in cells (data not shown), suggesting that MSL1/2, like RNF20/RNF40, was mainly a mono-ubiquitylase under physiological conditions.the MOF-MSL complex functions to promote both H4 K16ac and H2B K34ub. H2B K34ub, in turn, promotes H2B K120ub, H3 K4me3 and K79me2 to facilitate transcription elongation.